STK11
Type: protein
Organism: Homo sapiens
Identifier: Q15831
Protein name: Serine/threonine-protein kinase STK11

Targets:
STK11 down-regulates GSK3B (indirect). PMID 14657655
STK11 up-regulates AMPK (complex) by phosphorylation. PMID 14614828, PMID 14976552
STK11 up-regulates the activity of AMPK (complex) by phosphorylation. PMID 14976552
STK11 up-regulates BRSK1 by phosphorylation at Thr189. PMID 14976552
STK11 up-regulates BRSK2 by phosphorylation at Thr174. PMID 14976552
STK11 up-regulates the activity of F2R by phosphorylation. PMID 23271647
STK11 up-regulates MARK1 by phosphorylation at Thr215. PMID 14976552
STK11 up-regulates the activity of MARK2 by phosphorylation at Thr208. PMID 18424437
STK11 up-regulates MARK2 by phosphorylation at Thr208. PMID 17573348, PMID 14976552
STK11 up-regulates the activity of MARK3 by phosphorylation at Ser215, Thr211. PMID 12879020
STK11 up-regulates MARK4 by phosphorylation at Thr214. PMID 14976552
STK11 up-regulates MELK by phosphorylation at Thr167. PMID 16216881
STK11 up-regulates NUAK1 by phosphorylation at Thr211. PMID 14976552
STK11 up-regulates NUAK2 by phosphorylation at Thr208. PMID 14976552
STK11 up-regulates the activity of PRKAA1 by phosphorylation at Thr183. PMID 14976552, PMID 16054095
STK11 up-regulates PRKAA2 by phosphorylation at Thr172; target in AMPK. PMID 14614828, PMID 14976552
STK11 up-regulates the activity of PRMT5 by phosphorylation at Thr144, Thr139. PMID 30289978
STK11 up-regulates the activity of SIK1 by phosphorylation at Thr182. PMID 18946175
STK11 up-regulates SIK1 by phosphorylation at Thr182. PMID 14976552
STK11 up-regulates SIK2 by phosphorylation at Thr175. PMID 14976552
STK11 up-regulates SIK3 by phosphorylation at Thr221. PMID 14976552
STK11 up-regulates the activity of SIRT1 by phosphorylation at Ser732, Ser615, Ser669. PMID 34216621
STK11 up-regulates the activity of SNRK by phosphorylation at Thr173. PMID 15733851
STK11 up-regulates the activity of STK11 by phosphorylation at Thr336, Thr402, Thr363, Thr185. PMID 12805220
STK11 up-regulates the activity of STRADA by phosphorylation at Thr419, Thr329. PMID 12805220
STK11 up-regulates TP53 by phosphorylation at Ser392, Ser15. PMID 17108107
STK11 down-regulates the activity of CDKN1A by phosphorylation at Thr80. PMID 25329316
STK11 destabilizes ETV4 by phosphorylation. PMID 16912160
STK11 down-regulates the activity of GSK3B by phosphorylation. PMID 21272562
STK11 down-regulates PAK1 by phosphorylation at Thr109. PMID 20400510
STK11 down-regulates the activity of PTEN by phosphorylation at Thr382, Ser380, Thr383. PMID 21779440, PMID 18321849
STK11 down-regulates the activity of SMAD4 by phosphorylation at Thr77. PMID 20974850
STK11 down-regulates the activity of STK11 by phosphorylation at Thr189. PMID 11430832
STK11 down-regulates the activity of YAP1 by phosphorylation. PMID 23027127
STK11 acts, with unknown effect, on PTEN by phosphorylation at Ser385. PMID 15987703
STK11 down-regulates the quantity of CPS1 by transcriptional regulation (indirect). PMID 28538732